Aave_3430 regulon
Delftia acidovorans SPH-1, RegPrecise 3

Regulator family: GntR/MocR
Regulator locus tag: Daci_5367
Regulog: Aave_3430 - Comamonadaceae
Regulator type: Transcription factor
Size: 2 genes in 2 operons
Method: comparative genomics reconstruction; positions are relative to the first gene's start codon

Regulated operons:
- Daci_5368. Site: ACAGATACAGATCC-(11)-AGCACAACAGATCC-(9)-TGCACTGCTGCGAT-(11)-CGGGCTGTGCCTGT at 35 (score 18.1). Genes: Daci_5368: hypothetical protein.
- Aave_3430. Site: ACAGGCACAGCCCG-(11)-ATCGCAGCAGTGCA-(9)-GGATCTGTTGTGCT-(11)-GGATCTGTATCTGT at -157 (score 13). Genes: Aave_3430 (Daci_5367): Transcriptional regulator, GntR family.
